LIMD1: innate immunity interactions
Curated in InnateDB. Organism: Homo sapiens.

- LIMD1 interacts with SPI1 (physical association; LIMD1 dna). chromatin immunoprecipitation assay, monocyte, histiocytic lymphoma cell, PMID 21402070
- LIMD1 physically interacts with TRAF6 (physical interaction). gst pull down, PMID 17092936